Critical Role of COI1-Dependent Jasmonate Pathway in AAL toxin induced PCD in Tomato Revealed by Comparative Proteomics
Critical Role of COI1-Dependent Jasmonate Pathway in AAL toxin induced PCD in Tomato Revealed by Comparative Proteomics. Min Zhang, et al. Sci Rep. 2016;6:28451. PMC4914994, F4

The DE proteins caused by JA treatment and COI1 mutation during AAL toxin induced PCD were used to construct the model, and the impairment of COI1 induced protein changes were presented with the contrary change patterns. The identified proteins were assigned to different organelles or groups according to their subcellular localization and molecular functions. Up-regulated proteins are highlighted red and down-regulated proteins are colored green. Arrows and bars represent positive and negative regulation respectively. Red solid lines indicate that the pathways are up-regulated or promoted by JA during TA response, green solid lines with bars or arrows indicate that the pathways are down-regulated by JA during TA response, black solid lines with arrows links the proteins within the same pathway. TA induce PCD by inhibiting the synthesis of ceramide and inducing the overproduction of ROS, COI1-dependent JA pathway may promote this PCD progress by influencing the ROS production and scavenging, other hormone signaling pathways or some possible PCD regulators such as caspase-like proteins, autophagy and DNA repair related proteins. AAO, L-ascorbic acid oxidase; ABI1, ABA insensitive1; ACO1, 1-aminocyclopropane-1-carboxylate oxidase homolog 1-like; AHA, plasma membrane H+-ATPase; AOS, allene oxide synthase; ATG11, autophagy related protein 11; CHS, chalcone synthase; CPI, cysteine protease inhibitor; Cyt, Cytochrome; DAP-AT, probable n-succinyldiaminopimelate aminotransferase-like; DDB, DNA damage binding proteins; DDR, DNA damage response; DRA, DNA repair ATPase-related family protein; ER, endoplasmic reticulum; GST, glutathione S-transferase; Golgi, golgi complex; KTI1, kunitz trypsin inhibitor; MMR, DNA mismatch repair; NAT, nucleobase-ascorbate transporter 6-like; Prx, Peroxiredoxin; RNase E, Ribonuclase 2-Like; SBTs, subtilisin-like proteases; TF, transcription factor.
